Reaction: NADH (MNXM10) + Unknown (MNXM1104963) = (S)-2,4-Butanediol (MNXM1100102) + NAD(+) (MNXM8)
Not balanced or not checked.

The same reaction in each source database:
- SABIO-RK: NAD+ + (S)-2,4-Butanediol = Unknown + NADH + H+

Names: L-iditol 2-dehydrogenase
EC numbers: 1.1.1.14 (L-iditol 2-dehydrogenase)
Source identifiers: SABIO-RK 14890
MetaNetX MNXR172697
